Curated chemical-gene interactions, Comparative Toxicogenomics Database
Organism: Sus scrofa

The compound results in decreased expression of mRNA:
- NOS3 (PMID 11382920)

Interactions in context:
- [Antimycin A co-treated with the compound] results in increased expression of BAX protein (PMID 25087994)
- Quercetin inhibits the reaction [[Antimycin A co-treated with the compound] results in increased expression of BAX protein] (PMID 25087994)
- [Antimycin A co-treated with the compound] results in decreased phosphorylation of MTOR protein (PMID 25087994)
- Quercetin promotes the reaction [[Antimycin A co-treated with the compound] results in decreased phosphorylation of MTOR protein] (PMID 25087994)

Effects on cell and tissue processes:
- 3-methyladenine inhibits the reaction [Quercetin inhibits the reaction [[Antimycin A co-treated with the compound] results in increased apoptotic process]], in Kidney Tubules, Proximal, Cell Line (PMID 25087994)
- [Antimycin A co-treated with the compound] results in increased apoptotic process, in Kidney Tubules, Proximal, Cell Line (PMID 25087994)
- benzoylcarbonyl-aspartyl-glutamyl-valyl-aspartyl-fluoromethyl ketone inhibits the reaction [3-methyladenine inhibits the reaction [Quercetin inhibits the reaction [[Antimycin A co-treated with the compound] results in increased apoptotic process]]], in Kidney Tubules, Proximal, Cell Line (PMID 25087994)
- Quercetin inhibits the reaction [[Antimycin A co-treated with the compound] results in increased apoptotic process], in Kidney Tubules, Proximal, Cell Line (PMID 25087994)
- [Antimycin A co-treated with the compound] results in increased negative regulation of mitotic cell cycle, in Kidney Tubules, Proximal, Cell Line (PMID 25087994)
- PRKAA1 protein affects the reaction [Quercetin inhibits the reaction [[Antimycin A co-treated with the compound] results in increased negative regulation of mitotic cell cycle]], in Kidney Tubules, Proximal, Cell Line (PMID 25087994)
- Quercetin inhibits the reaction [[Antimycin A co-treated with the compound] results in increased negative regulation of mitotic cell cycle], in Kidney Tubules, Proximal, Cell Line (PMID 25087994)

Compound: Deoxyglucose (MeSH D003847)
